Organism: Homo sapiens

Complexes listed under this subunit:
- Interleukin-37 complex: [this subunit] x2 [ComplexPortal, PDB; PMID 30819901, 28783685, 14755292; PDB:5HN1, PDB:6ncu, PDB:6NCU, PDB:5hn1]

Subunit: IL37